MNXR160257: Phosphatidate phosphatase(16:1(9Z)/16:0)

Reaction: 1,2-Diacyl-sn-glycerol(16:1(9Z)/16:0) (MNXM1091520) + phosphate (MNXM9) = 1-9-Hexadecenoyl-2-Hexadecanoyl-sn-glycerol-3-phosphate (MNXM1093534) + H2O (WATER)
Not balanced or not checked.
Compounds:
- 1,2-Diacyl-sn-glycerol(16:1(9Z)/16:0) (MNXM1091520; biggM:12dgr1619Z160)
- phosphate (MNXM9; chebi:43474), HO4P, charge -2, SMILES [H]OP(=O)([O-])[O-]
- 1-9-Hexadecenoyl-2-Hexadecanoyl-sn-glycerol-3-phosphate (MNXM1093534; biggM:pa1619Z160)
- H2O (WATER; mnx:WATER), H2O, charge 0, SMILES [H]O[H]

The same reaction in each source database:
- BiGG PAPA_HDE_PALM (Phosphatidate phosphatase(16:1(9Z)/16:0)): Phosphate + 1,2-Diacyl-sn-glycerol(16:1(9Z)/16:0) = H2O H2O + 1-9-Hexadecenoyl-2-Hexadecanoyl-sn-glycerol-3-phosphate
- BiGG PAPA_HDE_PALM_h (Phosphatidate phosphatase(16:1(9Z)/16:0) chloroplast): Phosphate + 1,2-Diacyl-sn-glycerol(16:1(9Z)/16:0) = H2O H2O + 1-9-Hexadecenoyl-2-Hexadecanoyl-sn-glycerol-3-phosphate
